# RbsR1 - Bifidobacteriaceae

Organism: Bifidobacteriaceae
Source: RegPrecise 3
Regulator type: Transcription factor
Genomes: Bifidobacterium dentium Bd1 (5 genes); Gardnerella vaginalis 409-05 (6 genes)
Most common sites: GTGCGGTAACGTTGCCGCAC, TTGTGGTAACGTTACCGCAT, ATGAGGTAACGTTACCGCAT, TTGCGGTAACGTTACCGCAT, TTGTGGGAACGTTATCTCAA

Regulated gene orthologs, most conserved first:
- rbsA (Ribose ABC transport system, ATP-binding protein RbsA (TC 3.A.1.2.1)): 2 of 2 genomes (BDP_0172, HMPREF0424_1338)
- rbsC (Ribose ABC transport system, permease protein RbsC (TC 3.A.1.2.1)): 2 of 2 genomes (BDP_0173, HMPREF0424_1337)
- rbsB (Ribose ABC transport system, periplasmic ribose-binding protein RbsB (TC 3.A.1.2.1)): 2 of 2 genomes (BDP_0174, HMPREF0424_1336)
- rbsD (D-ribose pyranase (D-ribose mutarotase) (EC 5.5.1.n1)): 2 of 2 genomes (BDP_0175, HMPREF0424_1335)
- rbsR1 (Transcriptional repressor of ribose utilization, LacI family): 2 of 2 genomes (BDP_0171, HMPREF0424_1339)
- rbsK (Ribokinase (EC 2.7.1.15)): 1 of 2 genomes (HMPREF0424_1334)

Biological process: Ribose utilization
Effector: Ribose
Regulator family: LacI
